A biochemical reaction

Equation
3-Dehydro-L-gulonate + NADP+ <=> (4R,5S)-4,5,6-Trihydroxy-2,3-dioxohexanoate + NADPH + H+

Compounds
NADPH (C00005, C21H30N7O17P3)
NADP+ (C00006, C21H29N7O17P3)
H+ (C00080, H)
3-Dehydro-L-gulonate (C00618, C6H10O7)
(4R,5S)-4,5,6-Trihydroxy-2,3-dioxohexanoate (C04575, C6H8O7)

Substrate-product pairs
NADPH / NADP+ (RC00001)
3-Dehydro-L-gulonate / (4R,5S)-4,5,6-Trihydroxy-2,3-dioxohexanoate (RC00238)

Pathways
Pentose and glucuronate interconversions (map00040)
Ascorbate and aldarate metabolism (map00053)
Metabolic pathways (map01100)

Name of this reaction: 3-dehydro-L-gulonate:NADP+ 2-oxidoreductase
KEGG reaction R02639

Enzymes
3-dehydro-L-gulonate 2-dehydrogenase (EC 1.1.1.130)

Orthologs
3-dehydro-L-gulonate 2-dehydrogenase (dlgD, K08092): E. coli yiaK

Comment
NAD+ (see R02637)

Cross-references
RHEA: 21931
